Automatic matches of the figure's words to Homo sapiens gene names (unchecked): KLHL27, PDSS2, TH, ALDH3A1, COQ2, COQ7, COQ3, COQ6, COQ5

Caption: CoQ biosynthesis and effect of 4-HB analogs. Names for enzymes of E. coli, S. cerevisiae, and humans are in gray, orange, and pink, respectively (in black when common to S. cerevisiae and humans). Polyprenyl pyrophosphate (PPP, 8, n = 6–10) synthesized from farnesyl pyrophosphate (FPP) and n-3 isopentenyl pyrophosphate (IPP) is conjugated to 4-HB (2) by Coq2/UbiA to yield polyprenyl-4-HB (7). The numbering of the aromatic carbon atoms is shown on polyprenyl-4-HB and is uniformly applied to the different intermediates cited in the text, although IUPAC nomenclature might be different depending on the substitution pattern. Since the order of some reactions is different in bacteria (Aussel et al., ), only the eukaryotic pathway from polyprenyl-4-HB to CoQ is shown. R corresponds to the polyprenyl moiety (n = 6–10). 4-Chlorobenzoic acid (12) and 4-nitrobenzoic acid (13) (red) are inhibitors of Coq2/UbiA, whereas pABA (9, blue) is prenylated and progress to different stages of the CoQ biosynthetic pathway depending on the organisms (see text for details). 4-HB analogs (in green) have potential (16, 17) or proven (10, 11, 15) capacities to bypass the biosynthetic steps indicated by the dashed arrows.
Paper: Impact of Chemical Analogs of 4-Hydroxybenzoic Acid on Coenzyme Q Biosynthesis: From Inhibition to Bypass of Coenzyme Q Deficiency. Fabien Pierrel. Front Physiol. 2017;8:436. PMC5479927, F1
Pathway figure: CoQ biosynthesis and effect of 4-HB analogs
